Reaction: water (CHEBI:15377) + 3-hydroxy-2-methylpropanoyl-CoA(4-) (CHEBI:57340) => 3-hydroxyisobutyrate (CHEBI:11805) + coenzyme A(4-) (CHEBI:57287) + hydron (CHEBI:15378)

Catalytic residues:
- Gly146 (Gly146 in PDB 3bpt chain A, CATH 3.90.226.40), main-N: electrostatic stabiliser, hydrogen bond donor
- Gly98 (Gly98 in PDB 3bpt chain A, CATH 3.90.226.40), main-N: electrostatic stabiliser, hydrogen bond donor
- Glu169 (Glu169 in PDB 3bpt chain A, CATH 3.90.226.40): activator, covalently attached, electrofuge, electrophile, hydrogen bond donor, nucleophile, polar interaction, proton donor
- Asp177 (Asp177 in PDB 3bpt chain A, CATH 3.90.226.40): hydrogen bond acceptor, hydrogen bond donor, increase acidity, proton acceptor, proton donor

Mechanism proposal 1 (rating 3 of 3): Glu169 nucleophilicly attacks the carboxylate group on the substrate to generate an anhydride intermediate. This is facilitated by the binding of the thioester oxygen atom to an oxyanion hole formed by the peptide nitrogens of Gly98 and of Gly146. The anhydride intermediate undergoes internal elimination to produce CoA and an intermediate. A water molecule, activated by Asp177A, attacks the carbonyl carbon of the covalently attached Glu169A. The final intermediate undergoes internal elimination to liberate the Glu169A and producing 3-hydroxy-2-methylpropanoate.
Step 1. Glu169 nucleophilicly attacks the carboxylate group on the substrate to generate an anhydride intermediate. This is facilitated by the binding of the thioester oxygen atom to an oxyanion hole formed by the peptide nitrogens of Gly98 and of Gly146.
Step 2. The anhydride intermediate undergoes internal elimination to produce CoA and an intermediate.
Step 3. A water molecule, activated by Asp177A, attacks the carbonyl carbon of the covalently attached Glu169A.
Step 4. The final intermediate undergoes internal elimination to liberate the Glu169A and producing 3-hydroxy-2-methylpropanoate.
Step 5. Inferred return step in which a water molecule deprotonates Glu169.
Chemical components: bimolecular nucleophilic addition, enzyme-substrate complex formation, intermediate terminated, inferred reaction step, overall product formed, native state of enzyme regenerated, enzyme-substrate complex cleavage, unimolecular elimination by the conjugate base, intermediate collapse, overall reactant used, intermediate formation, proton transfer
References: (PMID:11404361); (PMID:14518977)

The enzyme is 3-hydroxyisobutyryl-CoA hydrolase (EC 3.1.2.4), M-CSA entry 345. Reference protein: HIBCH (Q6NVY1) of Homo sapiens (Human).
Hydrolyses 3-hydroxyisobutyryl-CoA (HIBYL-CoA), a saline catabolite. Has high activity toward isobutyryl-CoA. Could be an isobutyryl-CoA dehydrogenase that functions in valine catabolism. Also hydrolyses 3-hydroxypropanoyl-CoA. Involved in the pathway L-valine degradation, which is part of Amino-acid degradation. A member of the crotonase superfamily.
